Operon: elaB
Organism: Escherichia coli K-12 MG1655
Source: RegulonDB 14.5
Location: 2380722-2381027, reverse strand
Promoter sequences: the transcription start is the capital letter

Genes in order:
1. elaB (b2266): tail-anchored inner membrane protein ElaB

Transcription units:
- elaB, from promoter elaBp (sigma38), start -26 from elaB, sequence ttgggatggcacgcgaggtaattcaggcgtaatcaacaacccttgtctatagttagtgacAggttttacgcaaatggagaa; activated by OxyR, ppGpp; repressed by OxyR, Rob. Weak evidence.
